Organism: not recorded

Reactions catalysed
Uridine diphosphate glucose + β-D-Fructose 6-phosphate => UDP + Hydrogen Ion + sucrose-6-phosphate

Enzyme or complex: Sucrose-phosphate synthase (Solyc11g045110.1, UniProt K4D8H5)